MED12: pathway-derived functional interactions
Reactome functional interaction network. Organism: Homo sapiens.

- MED12 acts on and is inhibited (-) by [activation, inhibition] TGFB1, TNF, WNT1, WNT10B.
- MED12 inhibits (-) and is acted on by [activation, inhibition, same reaction] CEBPA.
- MED12 is acted on by [activation] AJUBA.
- MED12 is functionally linked, without direction, to [same complex, same reaction, shared input] CREBBP, HELZ2, MED1, NCOA1, NCOA2, NCOA6, RXRA.
- MED12 is functionally linked, without direction, to [same complex, shared input] ASH2L, CCNC, CDK8, CTNNB1, DPY30, EP300, FAM120B, H3-3A, H3C1, H3C15, H4C1, KDM6A, KMT2D, MED10, MED13, MED14, MED15, MED16, MED17, MED20, MED23, MED24, MED25, MED26, MED27, MED30, MED31, MED4, MED6, MED7, MED8, NCOA3, NCOA4, PAGR1, PAXIP1, PPARG, PPARGC1A, PPARGC1B, RBBP5, THRAP3, WDR5.
- MED12 is functionally linked, without direction, to [same complex] CDK19, MED11, MED13L, MED18, MED19, MED21, MED22, MED28, MED29, MED9.
- MED12 is functionally linked, without direction, to [same reaction] CARM1, CCND3, CDK4, CEBPB, CHD9, EBF1, PPARA, SMARCD3, TBL1X, TBL1XR1, TGS1.
- MED12 is functionally linked, without direction, to [shared input] FABP4, HDAC3, NCOR1, NCOR2.
- MED12 is inhibited by (-) [inhibition] CDK5.